Text mining of the figure suggests these Homo sapiens genes: DR1, CR1, CR2, ACD, PAM

Caption: a) The known branched pathway from pyruvate to L-valine in KEGG. cr1, cr2 are two sub-branched pathways in this known pathway. b) The found pathway of BPAT-M. c) The found pathway of BPAT-S. d) The found pathway of Retrace. e) The found pathway of BPFinder. dr1, dr2, dr3 are three sub-branched pathways in the found pathway of BPFinder. The compounds circled with dashed ellipses are the branched compounds in the pathways. In the found pathways, the reactions that appear with the same substrates and products in the known pathway are drawn in green. The conserved atom groups from pyruvate in the branched compounds are drawn in red in the dashed rectangles.
Paper: Finding branched pathways in metabolic network via atom group tracking. Yiran Huang, et al. PLoS Comput Biol. 2021 Feb;17(2):e1008676. PMC7880430, F2
Pathway figure: Finding branched pathways in metabolic network via atom group tracking
